# UDP-D-galactose + Lc4Cer <=> UDP + G00038
KEGG reaction R06169

## Equation
UDP-D-galactose + Lc4Cer <=> UDP + G00038

## Pathways
* Glycosphingolipid biosynthesis - lacto and neolacto series (map00601)
* Metabolic pathways (map01100)

## Enzymes
* 2.4.1.152 4-galactosyl-N-acetylglucosaminide 3-alpha-L-fucosyltransferase (EC 2.4.1.87)

## Orthologs
* N-acetyllactosaminide 3-alpha-galactosyltransferase (GGTA1, K00743)
